Increased chemoresistance via Snail–Raf kinase inhibitor protein signaling in colorectal cancer in response to a nicotine derivative
Increased chemoresistance via Snail–Raf kinase inhibitor protein signaling in colorectal cancer in response to a nicotine derivative. Tsai-Yu Lee, et al. Oncotarget. 2016 Apr 26;7(17):23512-23520. PMC5029643, F5

LT-NNK exposure simulates the condition of cigarette smoking. LT-NNK exposure induced upregulation of Snail, with subsequent induction of EMT phenomenon characterized by alterated expressions of E-cadherin and vimentin, enrichment of CSC properties, and increase of anti-apoptosis via the Snail–RKIP signaling pathway, ultimately leading to chemoresistance and treatment failure.

Automatic matches of the figure's words to Homo sapiens gene names (unchecked): SNAI1, ITK, SLC22A3, CDH1, PEBP1
